# IFNL1
Organism: Homo sapiens
Protein name: Interferon lambda-1

Receptors in cell-cell communication lists:
- IFNLR1 (Interferon lambda receptor 1): listed by CellCall (via LIANA), CellTalkDB, ConnectomeDB2025, Guide to Pharmacology (via LIANA), LRdb, NicheNet v1, NicheNet v2, OmniPath ligrecextra, Qiao 2014, Ramilowski 2015, connectomeDB2020, iTALK; secreted ligand; literature supported; stimulation; PMID 12974481, 12469119, 17208301, 20934432, 23331499
- IL10RB (Interleukin-10 receptor subunit beta): listed by CellCall (via LIANA), CellTalkDB, Cellinker (via LIANA), ConnectomeDB2025, Guide to Pharmacology (via LIANA), LRdb, NicheNet v1, NicheNet v2, OmniPath ligrecextra, Ramilowski 2015, connectomeDB2020, iTALK; secreted ligand; literature supported; stimulation; PMID 12974481, 12469119, 17208301, 23331499
- IFNLR1+IL10RB: listed by CellPhoneDB (via LIANA), Cellinker (via LIANA), ICELLNET (via LIANA), LIANA consensus, OmniPath ligrecextra; PMID 12469119
- IL10RB+IFNLR1: listed by CellPhoneDB v5, ICELLNET v2; Signaling by Interferon; ligand-receptor; Cytokine: type 2; PMID 9208871, 12469119